HhAntag691
Mus musculus, Comparative Toxicogenomics Database, MeSH C538724

HhAntag691 results in decreased expression of mRNA:
- Ccnd1, Ccnd2, Cdk6, Gli1, Gli2, Hhip, Ptch1 (PMID 24973920)
- Nkx2-1, Shh (PMID 27585885)

HhAntag691 results in increased expression of protein:
- Crebbp, Hnf1a (PMID 39714734)

HhAntag691 results in increased expression of mRNA:
- Pax6 (PMID 27585885)

Interactions in context:
- EFCAB7 protein affects the susceptibility to HhAntag691 (PMID 39366525)
- GLI2 gene mutant form promotes the reaction [HhAntag691 inhibits the reaction [SHH protein results in increased expression of PTCH1 mRNA]] (PMID 27585885)
- GLI2 gene mutant form results in increased susceptibility to HhAntag691 (PMID 27585885)
- HhAntag691 inhibits the reaction [SUFU gene mutant form results in increased expression of GLI2 mRNA] (PMID 24973920)
- HhAntag691 inhibits the reaction [SHH protein results in increased expression of PTCH1 mRNA] (PMID 27585885)
- SMO protein mutant form results in decreased susceptibility to HhAntag691 (PMID 24973920)

Effects on cell and tissue processes:
- HhAntag691 promotes the reaction [(+)-JQ1 compound results in increased apoptotic process], in Brain, Cell Line, Tumor (PMID 24973920)
- HhAntag691 results in increased apoptotic process, in Brain, Cell Line, Tumor (PMID 24973920)
- (+)-JQ1 compound promotes the reaction [HhAntag691 results in increased apoptotic process], in Brain, Cell Line, Tumor (PMID 24973920)
- HhAntag691 affects brain development, in Median Eminence (PMID 31642701)
- HhAntag691 promotes the reaction [(+)-JQ1 compound results in decreased cell population proliferation], in Brain, Cell Line, Tumor (PMID 24973920)
- HhAntag691 results in decreased cell population proliferation, in Brain, Cell Line, Tumor (PMID 24973920)
- (+)-JQ1 compound inhibits the reaction [[SMO protein mutant form results in decreased susceptibility to HhAntag691] which results in increased cell population proliferation], in Brain, Cell Line, Tumor (PMID 24973920)
- (+)-JQ1 compound promotes the reaction [HhAntag691 results in decreased cell population proliferation], in Brain, Cell Line, Tumor (PMID 24973920)
- [SMO protein mutant form results in decreased susceptibility to HhAntag691] which results in increased cell population proliferation, in Brain, Cell Line, Tumor (PMID 24973920)
- [EFCAB7 protein affects the susceptibility to HhAntag691] which affects cranial skeletal system development, in Fetus, Skull (PMID 39366525)
- [EFCAB7 protein affects the susceptibility to HhAntag691] which affects eye development, in Fetus, Eye (PMID 39366525)
- HhAntag691 results in decreased positive regulation of smoothened signaling pathway involved in dorsal/ventral neural tube patterning, in Prosencephalon (PMID 27585885)
- HhAntag691 results in decreased secondary palate development, in Palate, Palate, Soft (PMID 39255949)
